# Linzagolix (USAN/INN)
KEGG drug D11608

## Properties
  Formula: C22H15F3N2O7S
  Exact mass: 508.0552
  Mol weight: 508.43

## Efficacy
  Anti-endometriosis, Gonadotropin-releasing hormone receptor antagonist

## Targets
  GNRHR

## Pathways of the targets
  GnRH signaling pathway (hsa04912)

## Classification
  Anatomical Therapeutic Chemical (ATC) classification > H SYSTEMIC HORMONAL PREPARATIONS, EXCL. SEX HORMONES AND INSULINS > H01 PITUITARY AND HYPOTHALAMIC HORMONES AND ANALOGUES > H01C HYPOTHALAMIC HORMONES > H01CC Anti-gonadotropin-releasing hormones > H01CC04 Linzagolix
  Target-based classification of drugs > G Protein-coupled receptors > Rhodopsin family > Gonadotropin-releasing hormone > GNRHR

## Comment
  Treatment of endometriosis pain and uterine myoma-associated heavy menstrual bleeding
  ATC code: H01CC04
  Chemical structure group: DG03061

## Cross-references
  CAS: 935283-04-8
  PubChem: 405226475
